Pathway figure: Non-Canonical Wnt Signalling Pathways in Bone Biology
Paper: Roles of Non-Canonical Wnt Signalling Pathways in Bone Biology. Jasna Lojk, et al. Int J Mol Sci. 2021 Oct;22(19):10840. PMC8509327, SF1
Text mining of the figure suggests these Homo sapiens genes: LRP6, LRP5, APC, CTNNB1, BCL9, ROR2

Caption: Schematic representation of (a) the inactive Wnt signalling pathway, (b) activated canonical Wnt signalling pathway and (c) non-canonical Wnt/Ca2+signalling pathway. (a) In the absence of a Wnt ligand, the canonical Wnt signalling pathway is inactive, and β-catenin is degraded by a multiprotein complex termed axin degradosome. Degradosome is composed of scaffold proteins adenomatous polyposis coli (APC) and axin and kinases glycogen synthase kinase 3 (GSK3) and casein kinase 1 (CK1). The two kinases phosphorylate β-catenin and release it into the cytosol, where it is ubiquitinated and degraded by a proteasome complex. (b) Canonical Wnt signal transduction is initiated by the binding of Wnt ligand (WNT) to membrane frizzled (Fzd) receptor and low-density lipoprotein receptor-related protein 5/6 (LRP5/6) co-receptor. Fzd and LRP5/6 undergo dimerization and conformational changes, which recruit dishevelled (DVL) and degradosome to the membrane and trigger the assembly of a multiprotein complex termed signalosome. Inhibition of kinases releases β-catenin from the complex and enables its accumulation in the cytosol and translocation to the nucleus. In the nucleus, β-catenin incorporates into a multiprotein complex termed enhanceosome, composed of Pygopus (PYGO), ChiLs complex, adaptor protein B-cell lymphoma 9 (BCL9) and BAF (Brg/Brahma-associated factors) chromatin-remodelling complex. The main proteins of enhanceosome are transcriptional co-repressors TLE (transducin-like enhancer of split) and T cell factor (TCF) family of DNA-bound transcription factors, which mediate transcription of β-catenin dependent genes through changes in histone acetylation and chromatin condensation. (c) Non-canonical Wnt signalling is activated by binding a non-canonical Wnt ligand to Fzd receptor and Receptor tyrosine kinase-like orphan receptor 2 (ROR2). Receptor dimerization recruits DVL to the membrane and activates heterotrimeric G-proteins, which in turn activate phospholipase C (PLC). The PLC cleaves the membrane-bound phosphatidylinositol-4,5-bisphosphate (PIP2) into inositol-1,4,5-trisphosphate (IP3) and 1,2 diacylglycerol (DAG). IP3 induces the release of Ca2+ from intracellular calcium stores and activation of calcium-sensitive enzymes, such as protein kinase C (PKC), calmodulin-dependent protein kinase II (CaMKII) and calcineurin. These activated proteins, in turn, activate several transcription factors, such as nuclear factor κB (NF-κB), cAMP-responsive element-binding protein (CREB) and nuclear factor associated with T cells (NFAT).
